Anaerobic nitric oxide reductase flavorubredoxin (norV, PA5351); also called FlRd, FlavoRb

Organism: Pseudomonas aeruginosa PAO1
Location: Cytoplasm
General function: Involved in iron ion binding
Specific function: Anaerobic nitric oxide reductase; uses NADH to detoxify nitric oxide (NO), protecting several 4Fe-4S NO-sensitive enzymes. Has at least 2 reductase partners, only one of which (NorW, flavorubredoxin reductase) has been identified. NO probably binds to the di-iron center; electrons enter from the reductase at rubredoxin and are transferred sequentially to the FMN center and the di-iron center. Also able to function as an aerobic oxygen reductase

Metabolites:
Hydrogen ion; NAD; NADH; Nitric oxide; Nitrous oxide; Water

Gene Ontology:
Function: binding; catalytic activity; cation binding; electron carrier activity; FMN binding; hydrolase activity; ion binding; metal ion binding; nucleotide binding; oxidoreductase activity